Organism: Homo sapiens
Source: OmniPath curated transcription factor targets

Targets, with the resources that list them (15):
- AFP (alpha fetoprotein): TRRUST; PMID 7549116
- ALDOA (aldolase, fructose-bisphosphate A): ORegAnno; PMID 8524331
- DDB1 (damage specific DNA binding protein 1): TRRUST; PMID 12527763
- DDB2 (damage specific DNA binding protein 2): TRRUST; PMID 12527763
- FOS (Fos proto-oncogene, AP-1 transcription factor subunit): TRRUST; PMID 9562250
- GNRH1 (gonadotropin releasing hormone 1): TRRUST; PMID 15319450
- HSD11B2 (hydroxysteroid 11-beta dehydrogenase 2): TRRUST; PMID 17551100
- MBP (myelin basic protein): TRRUST; PMID 9765312
- MSH2 (mutS homolog 2): TRRUST; PMID 19639020
- MYC (MYC proto-oncogene, bHLH transcription factor): TRRUST; PMID 9562250
- PLAT (plasminogen activator, tissue type): TRRUST; PMID 15044208
- PPP2R2D (protein phosphatase 2 regulatory subunit Bdelta): TRRUST; PMID 22539979
- SFTPB (surfactant protein B): TRRUST; PMID 7580940
- SP3 (Sp3 transcription factor): TRRUST; PMID 18342022
- TP53 (tumor protein p53): TRRUST; PMID 10634504, 8816507

Transcription factor: NF1 (neurofibromin 1)
